Bcas1: innate immunity interactions
Curated in InnateDB. Organism: Mus musculus.

Complex of 291 interactors (physical association; G3bp1 rna, Mug1 rna, Sepsecs rna, Kif24 rna, Rtn3 rna, Tmem210 rna, Bpifb5 rna, Bcas1 rna, Mamld1 rna, 4933411K16Rik rna, Mfge8 rna, Tead3 rna, Cope rna, P4htm rna, Dnttip1 rna, Rab11fip2 rna, Dnajc10 rna, Src rna, Fbxo28 rna, Fstl4 rna, Mrpl15 rna, Zc3h10 rna, Mob3b rna, Mt4 rna, Bdkrb1 rna, Hmox1 rna, 6030452D12Rik rna, Ubr3 rna, Ikbke rna, Ctnna1 rna, Dcaf7 rna, Kndc1 rna, Camk1g rna, Dcaf5 rna, Hira rna, Ranbp2 rna, Kpnb1 rna, Mink1 rna, BC025446 rna, 1700019G17Rik rna, Ddx17 rna, Taar9 rna, Pgf rna, Mapk8ip2 rna, Rps2 rna, Slc25a4 rna, Chid1 rna, Slc25a1 rna, Pycrl rna, Tmprss3 rna, Gm6460 rna, Draxin rna, Tnxb rna, Fus rna, Rangap1 rna, Stk17b rna, Gtpbp6 rna, Fgfr4 rna, Miox rna, 2310061C15Rik rna, Tnrc6c rna, Nlrc5 rna, Epn1 rna, Dlst rna, Neu1 rna, Asb13 rna, Rere rna, Luc7l2 rna, Srsf1 rna, Ccnc rna, Ebf4 rna, Chd4 rna, Mknk2 rna, Hadh rna, Scarf2 rna, 2310036O22Rik rna, Acsf2 rna, Cxcr4 rna, Ddi2 rna, Mtch2 rna, Zfp692 rna, Ifngr2 rna, March6 rna, Rundc3a rna, Snhg3 rna, Kpna2 rna, Sox15 rna, BC005537 rna, Hdac10 rna, Pcsk7 rna, Npm3 rna, Pfkl rna, Gabarap rna, Serpina10 rna, Ddx51 rna, Sdk2 rna, Csnk1g2 rna, Pi4ka rna, Rnf115 rna, Sumo3 rna, Gnpat rna, Masp2 rna, Tbrg4 rna, Vamp2 rna, Sdf2l1 rna, Alg9 rna, Cth rna, Parvg rna, Tssk5 rna, Sh3rf1 rna, Zranb2 rna, Sec24c rna, Recql5 rna, Psmd6 rna, Parl rna, Rsl24d1 rna, Rnf5 rna, Mdn1 rna, Rab4b rna, Rexo1 rna, Thumpd3 rna, Atp13a2 rna, Pou2af1 rna, Timm23 rna, Chd3 rna, Tmbim6 rna, Ifrd2 rna, Srsf5 rna, Gnas rna, Smg5 rna, Hnrnpab rna, Mal rna, Pex19 rna, Srpr rna, Rnf4 rna, Olfr1163 rna, Traf2 rna, Bap1 rna, Aspa rna, Shisa5 rna, Acaca rna, Ddx50 rna, Olfr684 rna, Rbx1 rna, Coq6 rna, Dtnb rna, Eif4g1 rna, Morc2a rna, Opn5 rna, Anapc2 rna, Lrrc33 rna, Rabggtb rna, Pdia6 rna, Tcf3 rna, Glt8d1 rna, Wdr61 rna, Inhbb rna, Adnp2 rna, Ilf3 rna, Ubp1 rna, Ranbp3 rna, R3hdm1 rna, Mcm7 rna, Xrn2 rna, Hiat1 rna, Mcm4 rna, Pa2g4 rna, P2rx4 rna, Dand5 rna, Slc29a1 rna, Elovl1 rna, Ccna2 rna, Rbm38 rna, Dtymk rna, Appbp2 rna, ORF61 rna, Mef2d rna, Mkrn1 rna, Tkt rna, Ddx49 rna, Dgkz rna, Amy1 rna, Nat10 rna, Ankzf1 rna, Cabin1 rna, Ptp4a2 rna, Lactb2 rna, Pml rna, Imp3 rna, Polr2d rna, Bst2 rna, Emd rna, 2010204K13Rik rna, D4Wsu53e rna, Lrrc71 rna, Rcl1 rna, Arhgap23 rna, Ahcy rna, Bhlhe40 rna, Cyb5r1 rna, Bag3 rna, Ivns1abp rna, Lphn1 rna, Ak2 rna, Spcs3 rna, Tug1 rna, Nedd8 rna, B4galt1 rna, Pitpnm2 rna, 2410001C21Rik rna, Actc1 rna, Rasal1 rna, Rnf123 rna, TDPOZ1 rna, 1300001I01Rik rna, Xrcc6bp1 rna, Rer1 rna, Cyb5b rna, Pcnp rna, Stmn1 rna, Nup62 rna, Gna11 rna, Ncapd2 rna, Dpp7 rna, Vipas39 rna, Arfgap1 rna, Cd72 rna, Mll2 rna, Klhdc2 rna, Mll3 rna, Rmnd1 rna, 2810008D09Rik rna, Wdr77 rna, Slc35c2 rna, Tlk2 rna, Pdcd6 rna, Irf3 rna, Rgl2 rna, Rrnad1 rna, Clk1 rna, BC005624 rna, Zcchc17 rna, Fermt3 rna, Dync1li1 rna, Ing4 rna, Ace rna, Mettl22 rna, Tef rna, Dnaja3 rna, Pafah1b3 rna, Pdcd11 rna, Atp2a1 rna, Sall1 rna, Ctsa rna, Atg4d rna, Rbm6 rna, Slc25a12 rna, Psmb7 rna, Dctn2 rna, Ino80 rna, Chtop rna, Fbxl3 rna, Bmi1 rna, Csnk1d rna, Arl1 rna, Clcn4-2 rna, Tuba3a rna, Oxct1 rna, Trim25 rna, Tbc1d23 rna, Pnp rna, Mbtd1 rna, Trim11 rna, Akt3 rna, Kif1c rna, Prpsap1 rna, Smap2 rna, Larp1 rna, Olfr456 rna, Supt4h1 rna, Spata2 rna, Uhrf1bp1l rna, Sae1 rna). rna immunoprecipitation, B cell, spleen, PMID 23553835